microRNA: hsa-miR-6820-3p
Species: Mus musculus
Database: miRTarBase
Content: experimentally tested microRNA to target interactions; genes are those of the organism named

Weak evidence from HITS-CLIP聽, PMID 24038734 (1):
Serpine1
